Reaction: Apaf-1-Caspase-9 cleaved complex <-> pool (SABIO-RK)

Homo sapiens: enzyme, APAF1 (O14727), CASP9 (P55211). Source: Mathematical modeling identifies inhibitors of apoptosis as mediators of positive feedback and bistability (PMID 16978046).
  Apaf-1-Caspase-9 cleaved complex => pool